HEATR1 (HEAT repeat containing 1)
Signalling relations curated in SPIKE. Organism: Homo sapiens.

- Upstream: ATM regulates (effect not stated) HEATR1 by phosphorylation [Matsuoka 2007, PMID 17525332]
- Interacts with: XRN1 (Y2H) [PMID 15231747]; MYC (IP) [PMID 17353931]; PTP4A3 (Y2H) [PMID 17145710, 17353931]; PELO (IP) [PMID 17353931]; ILK (IP) [PMID 17353931]; TTBK1 (IP) [PMID 17353931]; MAGED1 (IP) [PMID 17353931]